ammonium molybdate
Anas platyrhynchos, Comparative Toxicogenomics Database, MeSH C022175

Ammonium molybdate results in increased expression of mRNA:
- BAK1, BAX, CASP1, CASP3, CYCS, GSDME, NEK7, PTEN, PYCARD (PMID 35112695)

Ammonium molybdate results in increased expression of protein:
- GSDMD, IL18, IL1B, NLRP3, PTEN (PMID 35112695)

Ammonium molybdate results in decreased expression of mRNA:
- BCL2 (PMID 35112695)

Ammonium molybdate results in increased cleavage of protein:
- CASP1 (PMID 35112695)

Interactions in context:
- ammonium molybdate promotes the reaction [cadmium sulfate results in increased activity of ALPL protein] (PMID 35112695)
- ammonium molybdate promotes the reaction [cadmium sulfate results in increased expression of BAK1 mRNA] (PMID 35112695)
- cadmium sulfate promotes the reaction [ammonium molybdate results in increased expression of BAK1 mRNA] (PMID 35112695)
- ammonium molybdate promotes the reaction [cadmium sulfate results in increased expression of BAX mRNA] (PMID 35112695)
- cadmium sulfate promotes the reaction [ammonium molybdate results in increased expression of BAX mRNA] (PMID 35112695)
- cadmium sulfate promotes the reaction [ammonium molybdate results in increased expression of BCL2 mRNA] (PMID 35112695)
- ammonium molybdate promotes the reaction [cadmium sulfate results in increased cleavage of CASP1 protein] (PMID 35112695)
- ammonium molybdate promotes the reaction [cadmium sulfate results in increased expression of CASP1 mRNA] (PMID 35112695)
- cadmium sulfate promotes the reaction [ammonium molybdate results in increased cleavage of CASP1 protein] (PMID 35112695)
- ammonium molybdate promotes the reaction [cadmium sulfate results in increased expression of and results in increased cleavage of CASP3 protein] (PMID 35112695)
- ammonium molybdate promotes the reaction [cadmium sulfate results in increased expression of CASP3 mRNA] (PMID 35112695)
- ammonium molybdate results in increased expression of and results in increased cleavage of CASP3 protein (PMID 35112695)
- cadmium sulfate promotes the reaction [ammonium molybdate results in increased expression of and results in increased cleavage of CASP3 protein] (PMID 35112695)
- cadmium sulfate promotes the reaction [ammonium molybdate results in increased expression of CASP3 mRNA] (PMID 35112695)
- [ammonium molybdate co-treated with cadmium sulfate] affects the activity of CAT protein (PMID 26105546)
- [ammonium molybdate co-treated with cadmium sulfate] affects the expression of CP mRNA (PMID 26105546)
- ammonium molybdate promotes the reaction [cadmium sulfate results in decreased expression of CYCS mRNA] (PMID 35112695)
- ammonium molybdate promotes the reaction [cadmium sulfate results in increased expression of CYCS mRNA] (PMID 35112695)
- cadmium sulfate promotes the reaction [ammonium molybdate results in increased expression of CYCS mRNA] (PMID 35112695)
- ammonium molybdate promotes the reaction [cadmium sulfate results in increased activity of GOT1 protein] (PMID 35112695)
- ammonium molybdate promotes the reaction [cadmium sulfate results in increased activity of GPT protein] (PMID 35112695)
- ammonium molybdate promotes the reaction [cadmium sulfate results in increased expression of GSDMA mRNA] (PMID 35112695)
- ammonium molybdate promotes the reaction [cadmium sulfate results in increased expression of GSDMD protein] (PMID 35112695)
- cadmium sulfate promotes the reaction [ammonium molybdate results in increased expression of GSDMD protein] (PMID 35112695)
- ammonium molybdate promotes the reaction [cadmium sulfate results in increased expression of GSDME mRNA] (PMID 35112695)
- ammonium molybdate promotes the reaction [cadmium sulfate results in increased expression of IL18 mRNA] (PMID 35112695)
- ammonium molybdate promotes the reaction [cadmium sulfate results in increased expression of IL1B mRNA] (PMID 35112695)
- ammonium molybdate promotes the reaction [cadmium sulfate results in increased expression of IL1B protein] (PMID 35112695)
- ammonium molybdate promotes the reaction [cadmium sulfate results in increased expression of NEK7 mRNA] (PMID 35112695)
- ammonium molybdate promotes the reaction [cadmium sulfate results in increased expression of NLRP3 mRNA] (PMID 35112695)
- cadmium sulfate promotes the reaction [ammonium molybdate results in increased expression of NLRP3 protein] (PMID 35112695)
- ammonium molybdate promotes the reaction [cadmium sulfate results in increased expression of PTEN mRNA] (PMID 35112695)
- ammonium molybdate promotes the reaction [cadmium sulfate results in increased expression of PTEN protein] (PMID 35112695)
- cadmium sulfate promotes the reaction [ammonium molybdate results in increased expression of PTEN mRNA] (PMID 35112695)
- cadmium sulfate promotes the reaction [ammonium molybdate results in increased expression of PTEN protein] (PMID 35112695)
- ammonium molybdate promotes the reaction [cadmium sulfate results in increased expression of PYCARD mRNA] (PMID 35112695)
- ammonium molybdate promotes the reaction [cadmium sulfate results in increased expression of PYCARD protein] (PMID 35112695)
- [ammonium molybdate co-treated with cadmium sulfate] affects the activity of XDH protein (PMID 26105546)

Effects on cell and tissue processes:
- [ammonium molybdate co-treated with cadmium sulfate] affects lipid catabolic process, in Testis (PMID 26105546)
- [cadmium sulfate co-treated with ammonium molybdate] results in increased positive regulation of apoptotic process, in Liver (PMID 35112695)
- [cadmium sulfate co-treated with ammonium molybdate] results in increased positive regulation of pyroptosis, in Liver (PMID 35112695)
